Possible Homo sapiens genes, matched automatically to the figure's text: GRB2, GAB1, CBL

Caption: Signaling pathways of the fibroblast growth factor receptor in neural stem cells. In the MAPK (also known as ERK) pathway, activated receptors lead to activation of RAS and signal through RAF, MEK (also known as MAP2K) and MAPK.
Paper: Role of fibroblast growth factor receptors in astrocytic stem cells. Alma Y. Galvez-Contreras, et al. Curr Signal Transduct Ther. ;7(1):81-86. PMC3279755, Figure 1
Pathway figure: Signaling pathways of the fibroblast growth factor receptor in neural stem cells
